Relations of Homo sapiens RORB in Comparative Toxicogenomics Database, through Pathway Commons
This database curates links between chemicals and genes. Its gene-to-gene pairs are inferred by rule, often only because both genes are linked to the same chemical, so the cited papers may not show a direct effect.

RORB has its expression controlled by NOG [PMID 27188386]; PPARA [PMID 19710929].
RORB has its state changed by ALDH1A1 [PMID 27793605, 31195007]; ALDH1A2 [PMID 10862743, 12547725, 16166285, 16368932, 16818722, 16982809 and 4 more]; ALDH1A3 [PMID 16207763, 16836633, 17473173, 17526768, 18831967, 21138835 and 1 more]; AQP7 [PMID 11972053, 32406909]; AQP9 [PMID 11972053, 19341753, 32406909]; AS3MT [PMID 28537708, 32406909]; CTSL [PMID 23968587, 32406909]; CYP26A1 [PMID 18059332, 31195007]; CYP26B1 [PMID 29379198, 31195007]; GSTO1 [PMID 16930657, 32406909]; HCAR2 [PMID 16386710, 31195007]; HCAR3 [PMID 16386710, 31195007]; HMOX1 [PMID 21660147, 31195007]; PNP [PMID 12928150, 19248796, 32406909]; PPARG [PMID 31195007]; PTGDS [PMID 16386710, 31195007]; PTGS1 [PMID 16386710, 31195007]; RDH10 [PMID 16982809, 31195007]; SDR16C5 [PMID 27793605, 31195007]; SLCO1B1 [PMID 16479312, 32406909].
RORB is affected by 17beta-estradiol [PMID 20660070]; 2-methylcholine [PMID 21179406]; 4,4'-sulfonyldiphenol [PMID 31601247]; 8-Br-cAMP [PMID 22079614]; Aflatoxin B2 alpha [PMID 30157460]; Licochalcone B [PMID 33647349]; S-(1,2-dichlorovinyl)-L-cysteine [PMID 35811015]; Zinc deficiency [PMID 18356318]; aflatoxin B1 [PMID 20106945, 30157460]; all-trans-retinoic acid [PMID 21934132]; arsenite(3-) [PMID 23974009, 32406909]; benzo[a]pyrene [PMID 27901495, 30157460]; benzo[e]pyrene [PMID 30157460]; bisphenol A [PMID 31601247]; dorsomorphin [PMID 27188386]; fulvestrant [PMID 31601247]; lipopolysaccharide [PMID 35811015, 35953652]; methapyrilene [PMID 30157460]; methotrexate [PMID 24449571]; p-chloromercuribenzoic acid [PMID 27188386]; paracetamol [PMID 26690555, 33387578]; phenylmercury acetate [PMID 27188386]; pirinixic acid [PMID 19710929]; progesterone [PMID 17404688, 20660070, 20864642]; propofol [PMID 35953652].
RORB is affected by sevoflurane [PMID 35953652]; tebufenozide [PMID 20143881]; temozolomide [PMID 31758290]; triadimefon [PMID 26705709]; trichostatin A [PMID 24935251]; valproic acid [PMID 23179753, 24383497, 24935251, 28001369].
RORB is in a complex with G3BP1.